MNXR106085: Resistance-Nodulation-Cell Division (RND)

Reaction: hydrogencarbonate (MNXM1094693) [side 1] + 2,4-dinitrophenyl-S-glutathione (MNXM1101886) [side 1] + taurolithocholate 3-sulfate (MNXM1950) [side 2] = hydrogencarbonate (MNXM1094693) [side 2] + 2,4-dinitrophenyl-S-glutathione (MNXM1101886) [side 2] + taurolithocholate 3-sulfate (MNXM1950) [side 1]
Mass and charge balanced. Transport between compartments.
EC numbers: 2.A.60.1.14

The same reaction in each source database:
- BiGG r2188 (Resistance-Nodulation-Cell Division (RND)): Bicarbonate [extracellular] + 2-[(4R)-4-[(1S,2S,5R,7R,10R,11S,14R,15R)-2,15-dimethyl-5-(sulfonatooxy)tetracyclo[8.7.0.0^{2,7}.0^{11,15}]heptadecan-14-yl]pentanamido]ethane-1-sulfonate [cytosol] + S-glutathionyl-2-4-dinitrobenzene [extracellular] = Bicarbonate [cytosol] + 2-[(4R)-4-[(1S,2S,5R,7R,10R,11S,14R,15R)-2,15-dimethyl-5-(sulfonatooxy)tetracyclo[8.7.0.0^{2,7}.0^{11,15}]heptadecan-14-yl]pentanamido]ethane-1-sulfonate [extracellular] + S-glutathionyl-2-4-dinitrobenzene [cytosol]
- VMH r2188: Bicarbonate [cytosol] + 1-(S-Glutathionyl)-2,4-Dinitrobenzene [cytosol] + 2-[(4R)-4-[(1S,2S,5R,7R,10R,11S,14R,15R)-2,15-dimethyl-5-(sulfonatooxy)tetracyclo[8.7.0.0^{2,7}.0^{11,15}]heptadecan-14-yl]penta...  [extracellular] => Bicarbonate [extracellular] + 1-(S-Glutathionyl)-2,4-Dinitrobenzene [extracellular] + 2-[(4R)-4-[(1S,2S,5R,7R,10R,11S,14R,15R)-2,15-dimethyl-5-(sulfonatooxy)tetracyclo[8.7.0.0^{2,7}.0^{11,15}]heptadecan-14-yl]penta...  [cytosol]
